SynGO synapse annotation of Hip1r
GO-CAM causal activity model. Organism: Rattus norvegicus.
Rationale: Figure 4: Confocal imaging of hippocampal neuronal cultures with co-staining for Homer1c-mCherry and HIP1R-GFP show this protein is localized at the postsynapse. Figure 5: time-lapse experiments on neurons co-expressing Homer1c and fluorophore-tagged HIP1R showed high association with PSDs. Figure 6: to dissect the spatial organization of endocytic proteins relative to the clathrin structure at the endocytic zone (EZ), authors used two-color single-molecule localization microscopy (SMLM). Halo-CLCa co-transfected with GFP-tagged HIP1R showed that it was often distributed in smaller patches around and sometimes within the EZ marked by CLCa.. Experimental description: M&M: "Hippocampal cultures were prepared from brain of embryonic day 18 (E18) Wistar rats (both genders) as described before (Scheefhals et al., 2019)" HIP1R-GFP-FKBP (Addgene plasmid #100752) was a gift from Stephen Royle.
Gene products: Hip1r

Annotated activities:
1. activity of Hip1r [cell-based assay, confocal microscopy, over expression analysis, super-resolution microscopy: PMID 35072626]
   occurs in: postsynaptic endocytic zone (part of hippocampal formation) [PMID 35072626]